Complex: Peptide:N-glycanase-Rad23 complex
Organism: Saccharomyces cerevisiae S288C
Complex Portal accession: CPX-1320
Also called: PNG1-RAD23 complex
Assembly: Heterodimer

Role in the proteasomal degradation of a specific set of ER-associated protein degradation (ERAD) substrates, specifically deglycosylates the denatured form of N-linked glycoproteins in the cytoplasm and assists proteasome-mediated glycoprotein degradation.

Gene Ontology: peptide-N4-(N-acetyl-beta-glucosaminyl)asparagine amidase activity (GO:0000224); ubiquitin binding (GO:0043130); cytoplasm (GO:0005737); PNGase complex (GO:0120125); ERAD pathway (GO:0036503)

Components:
zinc(2+) (CHEBI:29105), 1 copy
RAD23 (UV excision repair protein RAD23, UniProt P32628), 1 copy
PNG1 (Peptide-N(4)-(N-acetyl-beta-glucosaminyl)asparagine amidase, UniProt Q02890), 1 copy

EC: 3.5.1.52
PDB structures: 1X3W, 3esw
Evidence: physical interaction evidence used in manual assertion (ECO:0000353); intact:EBI-16421956
References: PMID 18854368